Pathway figure: Schematic diagram depicts the mechanism by which DDX41 promotes immunosuppression in OSCC
Paper: DDX41 facilitates PD-L1-mediated immune escape in OSCC via the phase separation and activation STING pathway. Zhen Tian, et al. NPJ Precis Oncol. 2026;10(NA). PMC13004834, F8
Text mining of the figure suggests these Homo sapiens genes: DDX41, TBK1, DCC, PPL
Text mining of the figure suggests these Mus musculus genes: Ddx41, Tbk1, Caf, Dcc, pl

Caption: A schematic diagram depicts the mechanism by which DDX41 promotes immunosuppression in OSCC. DDX41 is activated by sensing aberrant intracellular DNA and subsequently activates the STING signaling pathway through phase separation, thereby regulating PD-L1 expression and promoting tumor immune exhaustion(Figure was created with BioRender.com)
